Paroxetine
Homo sapiens, Comparative Toxicogenomics Database, MeSH D017374

Paroxetine results in decreased expression of protein:
- IL17A, TNF (PMID 32020710)
- PF4, PPBP (PMID 10770450)
- PTGS2, STAT3 (PMID 17499975)

Paroxetine results in increased expression of protein:
- ABCC2 (PMID 12524417)
- IL10 (PMID 32020710)
- TFAP2A (PMID 28844482)

Paroxetine results in decreased activity of protein:
- CYP19A1 (PMID 26162595)
- CYP2B6 (PMID 21915887)
- CYP2D6 (PMID 12173784)

Paroxetine results in increased expression of mRNA:
- IL10, JAK2, STAT3 (PMID 32020710)

Paroxetine results in decreased expression of mRNA:
- PTGS2, STAT3 (PMID 17499975)
- SLC6A4 (PMID 16055263)

Paroxetine affects the expression of protein:
- IL1B (PMID 32020710)

Paroxetine results in decreased secretion of protein:
- TNF (PMID 17499975)

Interactions in context:
- [Paroxetine binds to APP 5' UTR] which results in decreased secretion of APP protein modified form (PMID 15681799, 15681799)
- Paroxetine binds to and results in decreased activity of AR protein (PMID 25752796)
- Paroxetine results in increased activity of and results in increased cleavage of CASP3 protein (PMID 17174998)
- CHL1 affects the susceptibility to Paroxetine (PMID 21332311)
- Paroxetine inhibits the reaction [CYP2B6 protein results in increased chemical synthesis of hydroxybupropion] (PMID 21915887)
- Paroxetine inhibits the reaction [CYP2B6 protein results in increased metabolism of Bupropion] (PMID 21915887)
- CYP2D6 gene mutant form results in decreased metabolism of Paroxetine (PMID 15570195)
- CYP2D6 gene mutant form results in increased susceptibility to Paroxetine (PMID 15570195)
- CYP2D6 protein results in increased metabolism of Paroxetine (PMID 14639062)
- Paroxetine inhibits the reaction [CYP2D6 gene mutant form results in decreased susceptibility to Debrisoquin] (PMID 11673748)
- Paroxetine inhibits the reaction [CYP2D6 gene mutant form results in decreased susceptibility to Nortriptyline] (PMID 11673748)
- Paroxetine inhibits the reaction [CYP2D6 gene mutant form results in increased abundance of 10-hydroxynortriptyline] (PMID 11673748)
- Paroxetine inhibits the reaction [CYP2D6 gene mutant form results in increased abundance of Debrisoquin metabolite] (PMID 11673748)
- Paroxetine inhibits the reaction [CYP2D6 protein results in increased chemical synthesis of Dextrorphan] (PMID 21915887)
- Paroxetine inhibits the reaction [CYP2D6 protein results in increased metabolism of Dextromethorphan] (PMID 21915887)
- Paroxetine inhibits the reaction [CYP2D6 protein results in increased oxidation of dimemorfan] (PMID 19593786)
- [Paroxetine results in decreased activity of CYP2D6 protein] which results in decreased abundance of 4-hydroxy-N-desmethyltamoxifen (PMID 14652237)
- [Paroxetine results in decreased activity of CYP2D6 protein] which results in decreased degradation of Metoprolol (PMID 10470702)
- [Paroxetine results in decreased activity of CYP2D6 protein] which results in decreased metabolism of Dextromethorphan (PMID 26599973)
- [Paroxetine results in decreased activity of CYP2D6 protein] which results in increased susceptibility to Metoprolol (PMID 10470702)
- HTR2A gene polymorphism affects the susceptibility to Paroxetine (PMID 17503984)
- LY 215840 inhibits the reaction [Paroxetine results in increased expression of IL10 mRNA] (PMID 32020710)
- LY 215840 inhibits the reaction [Paroxetine results in increased expression of IL10 protein] (PMID 32020710)
- LY 215840 inhibits the reaction [Paroxetine results in decreased expression of IL17A protein] (PMID 32020710)
- LY 215840 promotes the reaction [Paroxetine results in increased expression of JAK2 mRNA] (PMID 32020710)
- Paroxetine inhibits the reaction [SLC22A2 protein results in increased uptake of 4-(4-dimethylaminostyryl)-1-methylpyridinium] (PMID 21599003)
- Paroxetine binds to and results in decreased activity of SLC6A4 protein (PMID 16272152)
- LY 215840 promotes the reaction [Paroxetine results in increased expression of STAT3 mRNA] (PMID 32020710)
- LY 215840 inhibits the reaction [Paroxetine results in decreased expression of TNF protein] (PMID 32020710)

Effects on cell and tissue processes:
- [Amitriptyline co-treated with Paroxetine] results in increased apoptotic process, in A549 Cells (PMID 36460226)
- [Amitriptyline co-treated with Paroxetine] results in increased apoptotic process, in HT29 Cells (PMID 36460226)
- Paroxetine results in increased apoptotic process, in Bone and Bones, Cell Line, Tumor (PMID 17174998)
- SB 203580 inhibits the reaction [Paroxetine results in increased apoptotic process], in Bone and Bones, Cell Line, Tumor (PMID 17174998)
- [Paroxetine co-treated with Amitriptyline] results in decreased cellular metabolic process, in A549 Cells (PMID 36460226)
- [Paroxetine co-treated with Amitriptyline] results in decreased cellular metabolic process, in HT29 Cells (PMID 36460226)
- Paroxetine results in decreased cellular metabolic process, in A549 Cells (PMID 36460226)
- Paroxetine results in decreased cellular metabolic process, in HT29 Cells (PMID 36460226)
- Paroxetine affects glutathione metabolic process, in A549 Cells (PMID 36460226)
- Paroxetine affects glutathione metabolic process, in HT29 Cells (PMID 36460226)
- [Paroxetine affects glutathione metabolic process] which results in decreased abundance of Glutathione, in A549 Cells (PMID 36460226)
- [Paroxetine affects glutathione metabolic process] which results in decreased abundance of Glutathione, in HT29 Cells (PMID 36460226)
- [Paroxetine co-treated with Amitriptyline] affects glutathione metabolic process, in HT29 Cells (PMID 36460226)
- [Paroxetine co-treated with Amitriptyline] affects glutathione metabolic process, in A549 Cells (PMID 36460226)
- [[Paroxetine co-treated with Amitriptyline] affects glutathione metabolic process] which results in decreased abundance of Glutathione, in HT29 Cells (PMID 36460226)
- [[Paroxetine co-treated with Amitriptyline] affects glutathione metabolic process] which results in decreased abundance of Glutathione, in A549 Cells (PMID 36460226)
- [Amitriptyline co-treated with Paroxetine] results in increased lipid oxidation, in A549 Cells (PMID 36460226)
- [Amitriptyline co-treated with Paroxetine] results in increased lipid oxidation, in HT29 Cells (PMID 36460226)
- [[Amitriptyline co-treated with Paroxetine] results in increased lipid oxidation] which results in increased abundance of Malondialdehyde, in A549 Cells (PMID 36460226)
- [[Amitriptyline co-treated with Paroxetine] results in increased lipid oxidation] which results in increased abundance of Malondialdehyde, in HT29 Cells (PMID 36460226)
- Paroxetine results in increased lipid oxidation, in A549 Cells (PMID 36460226)
- Paroxetine results in increased lipid oxidation, in HT29 Cells (PMID 36460226)
- [Paroxetine results in increased lipid oxidation] which results in increased abundance of Malondialdehyde, in A549 Cells (PMID 36460226)
- [Paroxetine results in increased lipid oxidation] which results in increased abundance of Malondialdehyde, in HT29 Cells (PMID 36460226)
- Paroxetine results in increased MAPK cascade, in Bone and Bones, Cell Line, Tumor (PMID 17174998)
- Paroxetine results in increased neural crest cell migration, in Neural Crest, Stem Cells, Cells, Cultured (PMID 28844482)
- Paroxetine results in increased positive regulation of cell death, in Adrenal Cortex, Cell Line, Tumor (PMID 26162595)
- Paroxetine results in increased positive regulation of cell population proliferation, in Neural Crest, Stem Cells, Cells, Cultured (PMID 28844482)
- Paroxetine results in increased positive regulation of estradiol secretion, in Adrenal Cortex, Cell Line, Tumor (PMID 26162595)
- Paroxetine results in increased positive regulation of progesterone secretion, in Adrenal Cortex, Cell Line, Tumor (PMID 26162595)
- Paroxetine results in decreased positive regulation of testosterone secretion, in Adrenal Cortex, Cell Line, Tumor (PMID 26162595)
- [Amitriptyline co-treated with Paroxetine] affects reactive oxygen species metabolic process, in A549 Cells (PMID 36460226)
- [Amitriptyline co-treated with Paroxetine] affects reactive oxygen species metabolic process, in HT29 Cells (PMID 36460226)
- [[Amitriptyline co-treated with Paroxetine] affects reactive oxygen species metabolic process] which results in increased abundance of Reactive Oxygen Species, in A549 Cells (PMID 36460226)
- [[Amitriptyline co-treated with Paroxetine] affects reactive oxygen species metabolic process] which results in increased abundance of Reactive Oxygen Species, in HT29 Cells (PMID 36460226)
- Paroxetine affects reactive oxygen species metabolic process, in A549 Cells (PMID 36460226)
- Paroxetine affects reactive oxygen species metabolic process, in HT29 Cells (PMID 36460226)
- [Paroxetine affects reactive oxygen species metabolic process] which results in increased abundance of Reactive Oxygen Species, in A549 Cells (PMID 36460226)
- [Paroxetine affects reactive oxygen species metabolic process] which results in increased abundance of Reactive Oxygen Species, in HT29 Cells (PMID 36460226)
- Paroxetine affects regulation of heart rate, in Heart (PMID 9315988)
